Proposed bicyclic and monocyclic carotenoid biosynthesis pathways in P
Overexpression of a bifunctional enzyme, CrtS, enhances astaxanthin synthesis through two pathways in Phaffia rhodozyma. Shuang Chi, et al. Microb Cell Fact. 2015;14:90. PMC4470029, F5

Proposed bicyclic and monocyclic carotenoid biosynthesis pathways in P. rhodozyma. The starting compound, acetyl-CoA, passes through the mevalonate pathway for synthesis of isopentenyl pyrophosphate (IPP) and farnesyl pyrophosphate (FPP) as isoprenoid precursors. The following bicyclic pathway involves sequential synthesis of, GGPP, phytoene, lycopene, and β-carotene by a series of catalytic enzymes encoded respectively by crtE, crtYB, and crtI. The recently proposed monocyclic pathway diverges from the bicyclic pathway at neurosporene, with HDCO as the primary product, produced through β-zeacarotene, γ-carotene, and torulene. Results of the present study suggested that CrtS functions in both the bicyclic and monocyclic pathways. Increased levels or activity of CrtS allow HDCO to be used as a substrate for further enhancement of astaxanthin yield (dashed line at bottom).

Automatic matches of the figure's words to Homo sapiens gene names (unchecked): CALR
